isonipecotic acid
Type: synthetic organic

Targets:
- GABAA receptor α1 subunit [GABRA1] (agonist, non-selective; human)
- GABAA receptor α2 subunit [GABRA2] (agonist, non-selective; human)
- GABAA receptor α3 subunit [GABRA3] (agonist, non-selective; human)
- GABAA receptor α4 subunit [GABRA4] (agonist, full agonist, selective; human; relatively high efficacy, partially selective)
- GABAA receptor α5 subunit [GABRA5] (agonist, non-selective; human)
- GABAA receptor α6 subunit [GABRA6] (agonist, full agonist, selective; human; relatively high efficacy, relatively selective)
- GABAA receptor ρ1 subunit [GABRR1] (antagonist, non-selective; human)
- GABAA receptor ρ2 subunit [GABRR2] (antagonist, non-selective; human)
- GABAA receptor ρ3 subunit [GABRR3] (antagonist, non-selective; human)